Reaction: 3-dehydro-4alpha-methylzymosterol + NADP(+) + 2 H2O = 4 methylzymosterol + O2 + NADPH
Not balanced or not checked.
Compounds:
- 3-dehydro-4alpha-methylzymosterol (MNXM1371246; chebi:136486), C28H44O, charge 0, SMILES CC(C)=CCC[C@@H](C)[C@H]1CC[C@H]2C3=C(CC[C@]12C)[C@@]1(C)CCC(=O)[C@@H](C)[C@@H]1CC3
- NADP(+) (MNXM5; chebi:58349), C21H25N7O17P3, charge -3, SMILES NC(=O)C1=CC=C[N+]([C@@H]2O[C@H](COP(=O)([O-])OP(=O)([O-])OC[C@H]3O[C@@H](N4C=NC5=C4N=CN=C5N)[C@H](OP(=O)([O-])[O-])[C@@H]3O)[C@@H](O)[C@H]2O)=C1
- H2O (WATER; mnx:WATER), H2O, charge 0, SMILES [H]O[H]
- 4 methylzymosterol (MNXM731874; biggM:4mzym)
- O2 (MNXM735438; chebi:15379), O2, charge 0, SMILES O=O
- NADPH (MNXM738702; chebi:57783), C21H26N7O17P3, charge -4, SMILES NC(=O)C1=CN([C@@H]2O[C@H](COP(=O)([O-])OP(=O)([O-])OC[C@H]3O[C@@H](N4C=NC5=C4N=CN=C5N)[C@H](OP(=O)([O-])[O-])[C@@H]3O)[C@@H](O)[C@H]2O)C=CC1

The same reaction in each source database:
- BiGG: H+ + Nicotinamide adenine dinucleotide phosphate - reduced + O2 O2 + 4 methylzymosterol C28H46O = 2 H2O H2O + Nicotinamide adenine dinucleotide phosphate + 4 Methylzymosterol intermediate 2 C28H44O

Names: 4alpha-methylzymosterol reductase

Source identifiers: BiGG 4MZYMR
MetaNetX MNXR95040
